Reaction: H2O + 3,10-diFluoric-2-hydroxy-6-oxo-6-phenylhexa-2,4-dienoate <-> Benzoate + 3,10-diFluoric-2-hydroxy-2,4-pentadienoate (SABIO-RK)

Burkholderia xenovorans: 2,6-dioxo-6-phenylhexa-3-enoate hydrolase (EC 3.7.1.8), bphD (P47229). Source: The molecular basis for inhibition of BphD, a C-C bond hydrolase involved in polychlorinated biphenyls degradation: large 3-substituents prevent tautomerization (PMID 17932031).
  - 3,10-diFluoric-2-hydroxy-6-oxo-6-phenylhexa-2,4-dienoate + H2O => Benzoate + 3,10-diFluoric-2-hydroxy-2,4-pentadienoate; rate law Michaelis-Menten; pH 7.5, 25 °C; Km(3,10-diFluoric-2-hydroxy-6-oxo-6-phenylhexa-2,4-dienoate) 4.8e-06 M, kcat 1.4 s^-1, kcat/Km(3,10-diFluoric-2-hydroxy-6-oxo-6-phenylhexa-2,4-dienoate) 2.9e+05 M^-1 s^-1